YO-PRO 1
Mus musculus, Comparative Toxicogenomics Database, MeSH C089813

Interactions in context:
- P2RX7 protein results in increased uptake of YO-PRO 1 (PMID 18942742)
- Phenolsulfonphthalein inhibits the reaction [P2RX7 protein results in increased uptake of YO-PRO 1] (PMID 18942742)

Effects on cell and tissue processes:
- [[1-palmitoyl-2-lysophosphatidylcholine results in increased susceptibility to Adenosine Triphosphate] which affects xenobiotic transport] which results in increased import of YO-PRO 1, in Microglia, Cell Line, Transformed (PMID 17437542)
- [2',3'-dialdehyde ATP affects xenobiotic transport] which results in decreased uptake of YO-PRO 1, in Astrocytes, Cells, Cultured (PMID 18942742)
- [6-N,N-diethyl-beta,gamma-dibromomethylene-D-ATP affects xenobiotic transport] which results in increased uptake of YO-PRO 1, in Astrocytes, Cells, Cultured (PMID 18942742)
- [coomassie Brilliant Blue affects xenobiotic transport] which results in decreased uptake of YO-PRO 1, in Astrocytes, Cells, Cultured (PMID 18942742)
- [KN 62 affects xenobiotic transport] which results in decreased uptake of YO-PRO 1, in Astrocytes, Cells, Cultured (PMID 18942742)
- [P2RX7 protein affects xenobiotic transport] which results in decreased uptake of YO-PRO 1, in Astrocytes, Cells, Cultured (PMID 18942742)
- [Phenolsulfonphthalein affects xenobiotic transport] which results in decreased uptake of YO-PRO 1, in Astrocytes, Cells, Cultured (PMID 18942742)
- [pyridoxal phosphate-6-azophenyl-2',4'-disulfonic acid affects xenobiotic transport] which results in decreased uptake of YO-PRO 1, in Astrocytes, Cells, Cultured (PMID 18942742)
- [Suramin affects xenobiotic transport] which results in decreased uptake of YO-PRO 1, in Astrocytes, Cells, Cultured (PMID 18942742)
